Pathway figure: Control of synaptic function by endocannabinoid-mediated retrograde signaling
Paper: Control of synaptic function by endocannabinoid-mediated retrograde signaling. Masanobu KANO. Proc Jpn Acad Ser B Phys Biol Sci. 2014 Jul 31;90(7):235-250. PMC4237895, F4

Caption: Molecular mechanisms of eCB-LTD. Excitatory synaptic inputs activate group I mGluR, which facilitates 2-AG synthesis through PLCβ-DGLα pathway. This mGluR-driven 2-AG synthesis is enhanced by concomitant Ca2+ elevation, which is not necessary for eCB-LTD induction at some synapses. Activation of presynaptic CB1R by 2-AG inhibits adenylyl cyclase (AC), decreases cAMP levels and reduces PKA activity. Presynaptic activity causes Ca2+ elevation, which activates a phosphatase, calcineurin (CaN). In concert with reduced PKA activity, calcineurin facilitates dephosphorylation of target proteins (X), and induces persistent suppression of transmitter release through RIM1α-dependent and/or -independent processes. (Reproduced from Ohno-Shosaku et al., 2012)).
